Caption: The first reaction of the pentose phosphate pathway is the enzymatic dehydrogenation of glucose 6-phosphate by glucose 6-phosphate dehydrogenase (G6PD).ADP = adenosine diphosphate; ATP = adenosine triphosphate; eNOS = enzyme nitric oxide synthase; GSH = glutathione; GSSG = glutathione disulfide; NADP = nicotinamide adenine dinucleotide phosphate; NADP+ = reduced nicotinamide adenine dinucleotide phosphate; NO = nitric oxide
Paper: Glucose-6-Phosphate Dehydrogenase Deficiency is Associated with Cardiovascular Disease in U.S. Military Centers. John E. Thomas, et al. Tex Heart Inst J. 2018 Jun;45(3):144-150. PMC6059509, F1
Pathway figure: Glucose-6-Phosphate Dehydrogenase Deficiency is Associated with Cardiovascular Disease in U.S. Military Centers
